Verapamil
Paracentrotus lividus, Comparative Toxicogenomics Database, MeSH D014700

Effects on cell and tissue processes:
- Verapamil promotes the reaction [bisphenol A results in decreased embryonic cleavage], in Embryonic Structures (PMID 25127357)
